Automatic matches of the figure's words to Homo sapiens gene names (unchecked): NDUFA13, GC, PC, METTL1, METTL3, METTL14, FTO, ALKBH5, PHLPP2, MYC, ATF4

Caption: AKT pathway, regulated by m6A methylation, mediates the metabolism of diverse cancer cellsThe AKT pathway mediates metabolism through several downstream transcription factors, including FOXO, HIF1, MYC, ATF4, SREBP, and NRF2. These factors control the expression of genes that encode metabolic enzymes and modulate the process of glucose uptake, glycolysis, nucleotide and lipid synthesis, pentose phosphate pathway (PPP), and redox homeostasis. The PI3K/AKT and mTOR signaling pathways are significantly affected by m6A RNA methylation regulators in most human cancers, and m6A methylation acts as a regulator of the AKT pathway through decreasing expression of the negative AKT regulator PHLPP2 and by increasing expression of the positive AKT regulator mTORC2.
Paper: The evolving landscape of N6-methyladenosine modification in the tumor microenvironment. Yunru Gu, et al. Mol Ther. 2021 May 5;29(5):1703-1715. PMC8116604, F4
Pathway figure: Evolving landscape of N6-methyladenosine modification in the tumor microenvironment
